CCDC159
Organism: Homo sapiens
Identifier: P0C7I6
Protein name: Coiled-coil domain-containing protein 159

Regulation collected from pathway and interaction resources:
- AR (Androgen receptor) regulates transcription of CCDC159 [HTRIdb; PMID 20610535]

Intercellular roles and location: intracellular